00260 - Glycine, serine and threonine metabolism in Parageobacillus thermoglucosidasius
Subsystem of Parageobacillus thermoglucosidasius NCIMB 11955 genome-scale model (BioModels BIOMD0000001084), a genome-scale metabolic model of Parageobacillus thermoglucosidasius. It holds 34 reactions and 52 genes.

1. ATP:L-aspartate 4-phosphotransferase, EC 2.7.2.4
   ATP + L-Aspartate + H+ <=> 4-Phospho-L-aspartate + ADP  (cytosol)
   Genes: RTMO04172 or RTMO04980 or RTMO04534
   Rhea 23776; KEGG R00480; MetaNetX MNXR96085

2. L-Aspartate-4-semialdehyde:NADP+ oxidoreductase (phosphorylating), EC 1.2.1.11
   NADPH + 4-Phospho-L-aspartate <=> L-Aspartate + NADP+ + Orthophosphate  (cytosol)
   Genes: RTMO04535
   Rhea 24284; KEGG R02291; MetaNetX MNXR96039

3. L-homoserine:NADP+ oxidoreductase, EC 1.1.1.3
   L-Aspartate + NADPH + H+ <=> L-Homoserine + NADP+  (cytosol)
   Genes: RTMO03095
   Rhea 15761; KEGG R01775; MetaNetX MNXR100734

4. ATP:L-homoserine O-phosphotransferase, EC 2.7.1.39
   ATP + L-Homoserine => O-Phospho-L-homoserine + ADP  (cytosol)
   Genes: RTMO03097
   Rhea 13985; KEGG R01771; MetaNetX MNXR100737

5. O-phospho-L-homoserine phosphate-lyase (adding water, EC 4.2.3.1
   Water + O-Phospho-L-homoserine => L-Threonine + H+ + Orthophosphate  (cytosol)
   Genes: RTMO03252 or RTMO03096
   Rhea 10840; KEGG R01466; MetaNetX MNXR104846

6. L-threonine ammonia-lyase (2-oxobutanoate-forming), EC 4.3.1.19
   L-Threonine => Ammonium + 2-Oxobutanoate  (cytosol)
   Genes: RTMO03186 or RTMO00786 or RTMO02095 or RTMO05351
   Rhea 22108; KEGG R00996; MetaNetX MNXR104714

7. Alcohol dehydrogenase (ethanol), EC 1.1.1.1
   NADH + H+ + Acetaldehyde <=> NAD+ + Ethanol  (cytosol)
   Genes: RTMO01820 or RTMO03537 or RTMO02838 or RTMO02777 or RTMO01391 or RTMO00469 or RTMO00911 or RTMO02626 or RTMO01824
   Rhea 25290; KEGG R00754; MetaNetX MNXR95725

8. L-cystathionine cysteine-lyase (deaminating, EC 4.4.1.1
   Water + L-Cystathionine => Ammonium + L-Cysteine + 2-Oxobutanoate  (cytosol)
   Genes: RTMO04263
   Rhea 14005; KEGG R01001; MetaNetX MNXR97012

9. D-Glycerate:NAD+ 2-oxidoreductase, EC 1.1.1.29, 1.1.1.81
   Hydroxypyruvate + NADH + H+ => D-Glycerate + NAD+  (cytosol)
   Genes: RTMO03094
   Rhea 17905; KEGG R01388; MetaNetX MNXR100325

10. ATP:(R)-glycerate 3-phosphotransferase, EC 2.7.1.31
   ATP + D-Glycerate => 3-Phospho-D-glycerate + ADP  (cytosol)
   Genes: RTMO02852 or RTMO00257
   Rhea 23516; KEGG R01514; MetaNetX MNXR100328

11. 3-Phospho-D-glycerate:NAD+ 2-oxidoreductase, EC 1.1.1.95
   3-Phospho-D-glycerate + NAD+ => NADH + H+ + 3-Phosphonooxypyruvate  (cytosol)
   Genes: RTMO00769 or RTMO01865 or RTMO01320 or RTMO00568
   Rhea 12641; KEGG R01513; MetaNetX MNXR102527

12. 3-Phosphoserine:2-oxoglutarate aminotransferase, EC 2.6.1.52
   L-Glutamate + 3-Phosphonooxypyruvate => 2-Oxoglutarate + phosphoserine  (cytosol)
   Genes: RTMO04186
   Rhea 14329; KEGG R04173; MetaNetX MNXR103225

13. O-phospho-L-serine phosphohydrolase, EC 3.1.3.3
   Water + phosphoserine => L-Serine + H+ + Orthophosphate  (cytosol)
   Genes: RTMO03484
   Rhea 21208; KEGG R00582; MetaNetX MNXR103260

14. L-serine ammonia-lyase, EC 4.3.1.17
   L-Serine => Ammonium + Pyruvate  (cytosol)
   Genes: RTMO03186 or RTMO00786 or RTMO03180 or RTMO03181 or RTMO02095 or RTMO05351
   Rhea 19169; KEGG R00220; MetaNetX MNXR104339

15. L-serine hydro-lyase, EC 4.3.1.17
   L-Serine => Water + Dehydroalanine  (cytosol)
   Genes: RTMO03180 or RTMO03181
   Rhea 40663; KEGG R00590; MetaNetX MNXR104344

16. 2-Aminoacrylate aminohydrolase, EC 4.3.1.17
   Water + Dehydroalanine => Ammonium + Pyruvate  (cytosol)
   Genes: RTMO03180 or RTMO03181
   KEGG R08698; MetaNetX MNXR94778

17. 5,10-Methylenetetrahydrofolate:glycine hydroxymethyltransferase, EC 2.1.2.1
   L-Serine + Tetrahydrofolate <=> Water + 5,10-Methylenetetrahydrofolate + Glycine  (cytosol)
   Genes: RTMO1234
   Rhea 15481; KEGG R00945; MetaNetX MNXR100142

18. succinyl-CoA:glycine C-succinyltransferase (decarboxylating), EC 2.3.1.37
   Succinyl-CoA + Glycine + H+ => CoA + CO2 + 5-Aminolevulinate  (cytosol)
   Genes: RTMO01321
   Rhea 12921; KEGG R00830; MetaNetX MNXR95695

19. glycine synthase, EC 1.4.4.2, 1.8.1.4, 2.1.2.10
   NAD+ + Glycine + Tetrahydrofolate => Ammonium + CO2 + 5,10-Methylenetetrahydrofolate + NADH  (cytosol)
   Genes: RTMO00135 or RTMO01152 or RTMO00827 or RTMO00049 or RTMO00047 or RTMO00046
   Rhea 27758; KEGG R01221; MetaNetX MNXR100330

20. glycine:lipoylprotein oxidoreductase (decarboxylating and acceptor-aminomethylating), EC 1.4.4.2
   Lipoylprotein + Glycine => S8-aminomethyldihydrolipoylprotein + CO2  (cytosol)
   Genes: RTMO00046 or RTMO00047
   Rhea 24304; KEGG R03425; MetaNetX MNXR100067

21. S-aminomethyldihydrolipoylprotein:(6S)-tetrahydrofolate aminomethyltransferase (ammonia-forming), EC 2.1.2.10
   S8-aminomethyldihydrolipoylprotein + H+ + Tetrahydrofolate => Dihydrolipoylprotein + Ammonium + 5,10-Methylenetetrahydrofolate  (cytosol)
   Genes: RTMO00049
   Rhea 16945; KEGG R04125; MetaNetX MNXR100068

22. dihydrolipoylprotein:NAD+ oxidoreductase, EC 1.8.1.4
   Dihydrolipoylprotein + NAD+ => Lipoylprotein + NADH + H+  (cytosol)
   Genes: RTMO00135 or RTMO01152 or RTMO00827
   Rhea 15045; KEGG R03815; MetaNetX MNXR100069

23. CDP-diacylglycerol:L-serine 3-phosphatidyltransferase, EC 2.7.8.8
   L-Serine + H+ + CDP-1,2-diacylglycerol => Phosphatidylserine + CMP  (cytosol)
   Genes: RTMO05123 or RTMO04923
   Rhea 16913; KEGG R01800; MetaNetX MNXR107178

24. L-serine hydro-lyase [adding 1-C-(indol-3-yl)glycerol 3-phosphate, EC 4.2.1.20
   L-Serine + Indoleglycerol => Water + Glyceraldehyde 3-phosphate + L-Tryptophan  (cytosol)
   Genes: RTMO03793 or RTMO03794
   Rhea 10532; KEGG R02722; MetaNetX MNXR104343

25. D-phosphoglycerate 2,3-phosphomutase, EC 5.4.2.1, 5.4.2.11, 5.4.2.12
   2-Phospho-D-glycerate <=> 3-Phospho-D-glycerate  (cytosol)
   Genes: RTMO02320
   Rhea 15901; KEGG R01518; MetaNetX MNXR102547

26. ATP:(R)-glycerate 2-phosphotransferase, EC 2.7.1.31, 2.7.1.165
   ATP + D-Glycerate => 2-Phospho-D-glycerate + ADP  (cytosol)
   Genes: RTMO00724 or RTMO02852 or RTMO05107 or RTMO00257
   KEGG R08572; MetaNetX MNXR100329

27. D-Glycerate:NADP+ 2-oxidoreductase, EC 1.1.1.81
   Hydroxypyruvate + NADPH + H+ => D-Glycerate + NADP+  (cytosol)
   Genes: RTMO03094
   Rhea 18657; KEGG R01392; MetaNetX MNXR100336

28. S-Aminomethyldihydrolipoylprotein:(6S)-tetrahydrofolate aminomethyltransferase (ammonia-forming), EC 2.1.2.10
   H+ + 5-Formyltetrahydrofolate => Water + 5,10-Methenyltetrahydrofolate  (cytosol)
   Genes: RTMO00049
   KEGG R02300; MetaNetX MNXR99614

29. Selenomethionine methanethiol-lyase (deaminating), EC 4.4.1.1, 4.4.1.11
   Water + L-Selenomethionine => Methaneselenol + Ammonium + 2-Oxobutanoate  (cytosol)
   Genes: RTMO01990 or RTMO04263 or RTMO03255
   KEGG R04770; MetaNetX MNXR109104

30. Selenocystathionine Lysteine-lyase (deaminating), EC 4.4.1.1
   Water + L-Selenocystathionine => L-Selenocysteine + Ammonium + 2-Oxobutanoate  (cytosol)
   Genes: RTMO04263
   Rhea 31151; KEGG R04930; MetaNetX MNXR104315

31. enzyme N6-(dihydrolipoyl)lysine:NAD+ oxidoreductase, EC 1.8.1.4
   Dihydrolipoamide-E + NAD+ <=> Enzyme N6-(lipoyl)lysine + NADH + H+  (cytosol)
   Genes: RTMO00135 or RTMO00827 or RTMO01152
   Rhea 15045; KEGG R07618; MetaNetX MNXR111220

32. Choline dehydrogenase, EC 1.1.1.-, 1.1.1.1
   Choline + NAD+ => Betaine aldehyde + NADH + H+  (cytosol)
   Genes: RTMO03537 or RTMO01391 or RTMO00911 or RTMO02777 or RTMO00469 or RTMO02838 or RTMO02626 or RTMO01824 or RTMO01820
   Rhea 33051; KEGG R08557; MetaNetX MNXR96697

33. Betaine-aldehyde dehydrogenase, EC 1.2.1.8
   Water + NAD+ + Betaine aldehyde => NADH + 2 H+ + Glycine betaine  (cytosol)
   Genes: RTMO06080
   Rhea 15305, 15306; KEGG R02565; MetaNetX MNXR96237

34. Betaine-aldehyde dehydrogenase, EC 1.2.1.8
   Water + Betaine aldehyde + NADP+ => NADPH + 2 H+ + Glycine betaine  (cytosol)
   Genes: RTMO06081
   Rhea 30070, 30069; KEGG R02566; MetaNetX MNXR96238